EC 2.4.2.30: NAD+ ADP-ribosyltransferase (BRENDA) (part 3 of 5)
Reaction: NAD+ + (ADP-D-ribosyl)n-acceptor = nicotinamide + (ADP-D-ribosyl)n+1-acceptor + H+

Zhao, Z.; Gruszczynska-Biegala, J.; Zolkiewska, A. ADP-ribosylation of integrin alpha7 modulates the binding of integrin alpha7beta1 to laminin (2005), Biochem. J., 385, 309-317.
Organisms: Mus musculus
Natural substrates and products: integrin alpha7 + NAD+ -> (ADP-D-ribosyl)-integrin alpha7 + nicotinamide (the extracellular domain of integrin alpha7 is ADP-ribosylated by an arginine-specific ecto-ADP-ribosyltransferase after adding exogenous NAD+ to intact C2C12 muscle cells, integrin alpha7 N-terminal ADP-ribosylation inhibits the binding of integrin alpha7beta1 to laminin activation status of integrin alpha7beta1 in intact myotubes, overview)
Substrates and products: integrin alpha7 + NAD+ -> (ADP-D-ribosyl)-integrin alpha7 + nicotinamide (the extracellular domain of integrin alpha7 is ADP-ribosylated by an arginine-specific ecto-ADP-ribosyltransferase after adding exogenous NAD+ to intact C2C12 muscle cells, integrin alpha7 ADP-ribosylation inhibits the binding of integrin alpha7beta1 to laminin, binding site, overview)
Metals and ions: Mn2+ (required for activity, cannot be substituted by Mg2+)
Source tissue: C2C12 cell; myoblast; skeletal muscle
Variants: effects of ADP-ribosylation of integrin alpha7 on the expression of the monoclonal anti-integrin antibody 9EG7 epitope in intact differentiated C2C12 cells in presence or absene of NAD+ and Mn2+, overview
pH optimum: 7.4 (assay at)
Temperature optimum: 37 °C (assay at)

Vogelsgesang, M.; Aktories, K. Exchange of glutamine-217 to glutamate of Clostridium limosum exoenzyme C3 turns the asparagine-specific ADP-ribosyltransferase into an arginine-modifying enzyme (2006), Biochemistry, 45, 1017-1025.
Organisms: Hathewaya limosa
Reaction and mechanism: NAD+ + (ADP-D-ribosyl)n-acceptor = nicotinamide + (ADP-D-ribosyl)n+1-acceptor + H+ (E219 and Gln217 of the ARTT-motif, i.e. ADP-ribosylating turn-turn motif, are essential for activity)
Natural substrates and products: NAD+ + (ADP-D-ribosyl)n-acceptor -> nicotinamide + (ADP-D-ribosyl)n+1-acceptor
Substrates and products: the enzyme also shows NAD+-hydrolase activity; NAD+ + GTPase RhoA -> nicotinamide + (ADP-D-ribosyl)-GTPase RhoA (the exoenzyme modifies the low-molecular-mass GTPases RhoA, B, and C specifically at Asn41); NAD+ + GTPase RhoB -> nicotinamide + (ADP-D-ribosyl)-GTPase RhoB (the exoenzyme modifies the low-molecular-mass GTPases RhoA, B, and C specifically at Asn41); NAD+ + GTPase RhoC -> nicotinamide + (ADP-D-ribosyl)-GTPase RhoC (the exoenzyme modifies the low-molecular-mass GTPases RhoA, B, and C specifically at Asn41); NAD+ + soybean trypsin inhibitor -> nicotinamide + (ADP-D-ribosyl)-soybean trypsin inhibitor (the exoenzyme modifies the substrate at an arginine residue); NAD+ + wild-type exoenzyme C3 -> nicotinamide + (ADP-D-ribosyl)-wild-type exoenzyme C3 (activity of the recombinant mutant Q217E exoenzyme C3, modification at Arg86)
Metals and ions: Mg2+ (required)
Specific activity: 80 µmol/min/mg (wild-type enzyme, substrate RhoA)
Variants: E219Q (site-directed mutagenesis, inactive mutant); Q217E (site-directed mutagenesis, the point mutation alters the asparagine-specificity of the enzyme to an arginie-specificity, the mutant does not show ADP-ribosyltransferase activity towards RhoA, but is still capable of NAD-binding and possesses NAD+ glycohydrolase activity, the mutant exoenzyme C3 is capable of ADP-ribosylation of poly-arginine, but not poly-asparagine, and shows high activity with Arg residues of soybean trypsin inhibitor); R151A (site-directed mutagenesis, the mutation does not alter the enzyme activity or its potential as substrate for the C3 mutant Q217E); R61A (site-directed mutagenesis, the mutation does not alter the enzyme activity or its potential as substrate for the C3 mutant Q217E); R86A (site-directed mutagenesis, the mutation does not alter the enzyme activity but its potential as substrate for the C3 mutant Q217E, which cannot ADP-ribosylate this mutant)
pH optimum: 7.4 (assay at)
Temperature optimum: 30-37 °C (assay at)
Cloning: expression of wild-type and mutant enzymes in Escherichia coli as GST-tagged proteins
Names used: asparagine-specific ADP-ribosyltransferase; C3lim; exoenzyme C3

DiNovo, A.A.; Schey, K.L.; Vachon, W.S.; McGuffie, E.M.; Olson, J.C.; Vincent, T.S. ADP-ribosylation of cyclophilin A by Pseudomonas aeruginosa exoenzyme S (2006), Biochemistry, 45, 4664-4673.
Organisms: Pseudomonas aeruginosa, Pseudomonas aeruginosa 388
Natural substrates and products: NAD+ + cyclophilin A -> nicotinamide + (ADP-D-ribosyl)-cyclophilin A (cytosolic protein of several human epithelial cells, modification at Arg55 and Arg69 of cyclophilin A, ADP-ribosylation of CpA efficiently inhibits CpA binding to calcineurin/PP2B phosphatase, overview) [Pseudomonas aeruginosa, Pseudomonas aeruginosa 388]
Substrates and products: exoenzyme S is a bifunctional type III secretion, TTS, effector protein, with GTPase-activating and ADP-ribosyltransferase activities [Pseudomonas aeruginosa, Pseudomonas aeruginosa 388]; NAD+ + cyclophilin A -> nicotinamide + (ADP-D-ribosyl)-cyclophilin A (a non-G-protein substrate with peptidyl-prolyl isomerase activity, from several human epithelial cells, modification at Arg55 and Arg69, but not at Arg148, of cyclophilin A, i.e. CpA, ADP-ribosylation of CpA efficiently inhibits CpA binding to calcineurin/PP2B phosphatase, activity with CpA mutants, overview) [Pseudomonas aeruginosa, Pseudomonas aeruginosa 388]
Variants: construction of an enzyme-deficient strain 388DELTAexoS [Pseudomonas aeruginosa]
Names used: ADP-ribosyltransferase [Pseudomonas aeruginosa]; ADPRT [Pseudomonas aeruginosa]; exoenzyme S [Pseudomonas aeruginosa]; ExoS [Pseudomonas aeruginosa]; TTS-ExoS [Pseudomonas aeruginosa]

Otto, H.; Reche, P.A.; Bazan, F.; Dittmar, K.; Haag, F.; Koch-Nolte, F. In silico characterization of the family of PARP-like poly(ADP-ribosyl)transferases (pARTs) (2005), BMC Genomics, 6, 139.
Organisms: Homo sapiens, Mus musculus
Protein: TNKS (O95271), PARP1 (P09874), PARP6 (Q2NL67), PARP14 (Q460N5), PARP16 (Q8N5Y8), PARP11 (Q9NR21), PARP2 (Q9UGN5), PARP4 (Q9UKK3), PARP3 (Q9Y6F1) (TNKS (O95271): TNKS1; PARP1 (P09874): PARP-1; PARP6 (Q2NL67): PARP-6; PARP14 (Q460N5): PARP-14; PARP16 (Q8N5Y8): PARP-16; PARP11 (Q9NR21): PARP-11; PARP2 (Q9UGN5): PARP-2; PARP4 (Q9UKK3): PARP-4; PARP3 (Q9Y6F1): PARP-3) [Homo sapiens]
Reaction and mechanism: NAD+ + (ADP-D-ribosyl)n-acceptor = nicotinamide + (ADP-D-ribosyl)n+1-acceptor + H+ (the pART catalytic domain is found associated in Lego-like fashion with a variety of domains, including nucleic acid-binding, protein-protein interaction, and ubiquitylation domains) [Mus musculus, Homo sapiens]
Natural substrates and products: NAD+ + (ADP-D-ribosyl)n-acceptor -> nicotinamide + (ADP-D-ribosyl)n+1-acceptor [Mus musculus, Homo sapiens]
Cloning: gene PARP, DNA and amino acid sequence determination, exon compositions, phylogenetic analysis, identification of two subgroups of the family of PARP-like poly(ADP-ribosyl)transferases, depending on the active site residues, overview [Mus musculus]; gene PARP1, chromosomal location 1q41-q42, DNA and amino acid sequence determination, exon compositions, phylogenetic analysis, identification of two subgroups of the family of PARP-like poly(ADP-ribosyl)transferases, depending on the active site residues, overview [Homo sapiens]; gene PARP11, chromosomal location 12p13.3, DNA and amino acid sequence determination, exon compositions, phylogenetic analysis, identification of two subgroups of the family of PARP-like poly(ADP-ribosyl)transferases, depending on the active site residues, overview [Homo sapiens]; gene PARP14, chromosomal location 3q21.1, DNA and amino acid sequence determination, exon compositions, phylogenetic analysis, identification of two subgroups of the family of PARP-like poly(ADP-ribosyl)transferases, depending on the active site residues, overview [Homo sapiens]; gene PARP16, chromosomal location 15q22.2, DNA and amino acid sequence determination, exon compositions, phylogenetic analysis, identification of two subgroups of the family of PARP-like poly(ADP-ribosyl)transferases, depending on the active site residues, overview [Homo sapiens]; gene PARP2, chromosomal location 14q11.2-q12, DNA and amino acid sequence determination, exon compositions, phylogenetic analysis, identification of two subgroups of the family of PARP-like poly(ADP-ribosyl)transferases, depending on the active site residues, overview [Homo sapiens]; gene PARP3, chromosomal location 3p21.1-22.2, DNA and amino acid sequence determination, exon compositions, phylogenetic analysis, identification of two subgroups of the family of PARP-like poly(ADP-ribosyl)transferases, depending on the active site residues, overview [Homo sapiens]; gene PARP4, chromosomal location 13q11, DNA and amino acid sequence determination, exon compositions, phylogenetic analysis, identification of two subgroups of the family of PARP-like poly(ADP-ribosyl)transferases, depending on the active site residues, overview [Homo sapiens]; gene PARP6, chromosomal location 15q22.23, DNA and amino acid sequence determination, exon compositions, phylogenetic analysis, identification of two subgroups of the family of PARP-like poly(ADP-ribosyl)transferases, depending on the active site residues, overview [Homo sapiens]; gene TNKS1, chromosomal location 8p23.1, DNA and amino acid sequence determination, exon compositions, phylogenetic analysis, identification of two subgroups of the family of PARP-like poly(ADP-ribosyl)transferases, depending on the active site residues, overview [Homo sapiens]
Names used: B aggressive lymphoma protein 2 [Homo sapiens]; the enzyme belongs to the family of PARP-like poly(ADP-ribosyl)transferases, pARTs [Mus musculus, Homo sapiens]; PARP [Mus musculus, Homo sapiens]; TANK1 [Homo sapiens]; tankyrase I [Homo sapiens]; TNKS-1 [Homo sapiens]; TRF1-interacting ankyrin-related ADP-ribose polymerase [Homo sapiens]

Aguilar-Quesada, R.; Munoz-Gamez, J.A.; Martin-Oliva, D.; Peralta, A.; Valenzuela, M.T.; Matinez-Romero, R.; Quiles-Perez, R.; Menissier-de Murcia, J.; de Murcia, G.; de Almodovar, M.R.; Oliver, F.J. Interaction between ATM and PARP-1 in response to DNA damage and sensitization of ATM deficient cells through PARP inhibition (2007), BMC Mol. Biol., 8, 29.
Organisms: Mus musculus
Natural substrates and products: PARP-1 responds to DNA damage by transferring 50 to 200 molecules of ADP-ribose to various nuclear proteins, including transcription factors, histones and PARP-1 itself, interaction between ATM and PARP-1 in response to DNA damage and sensitization of ATM deficient cells through PARP inhibition, ATM and PARP-1 are two of the most important players in the cell's response to DNA damage, PARP-1 is needed for optimal activation of ATM, overview
Inhibitors (-): 3-aminobenzamide; AG14361; PARP inhibitors promote ATM activation through induction of double strand breaks
Localisation: subcellular distribution, overview; nucleus
Source tissue: NIH-3T3 cell
Variants: construction of parp-1-knockout mice
Names used: PARP-1; poly(ADP-ribose) polymerase

Helleday, T.; Bryant, H.E.; Schultz, N. Poly(ADP-ribose) polymerase (PARP-1) in homologous recombination and as a target for cancer therapy (2005), Cell Cycle, 4, 1176-1178.
Organisms: Mus musculus
Reaction and mechanism: NAD+ + (ADP-D-ribosyl)n-acceptor = nicotinamide + (ADP-D-ribosyl)n+1-acceptor + H+ (mechanism and physiological function, overview)
Natural substrates and products: role for PARP-1 in DNA double-strand break repair, the enzyme is not required for homologous recombination itself, it regulates the process through its involvement in the repair of DNA single-strand breaks, PARP-1 binds to DNA breaks to facilitate DNA repair, but the role of PARP-1 in DNA repair appears to not be critical since PARP-1 knockout mice are viable, fertile and do not develop early onset tumors, DNA binding and auto-modification of PARP-1 attracts the DNA repair proteins; NAD+ + (ADP-D-ribosyl)n-acceptor -> nicotinamide + (ADP-D-ribosyl)n+1-acceptor
Substrates and products: PARP-1 protein has an N-terminal DNA binding domain containing two large zinc fingers that bind to both DNA single-strand breaks and DNA double-strand breaks, DNA binding by PARP-1 triggers its activity and it adds poly(ADP-ribose) polymers to itself and to surrounding histones, overview
Activators (+): DNA binding by PARP-1 triggers its activity and it adds poly(ADP-ribose) polymers to itself and to surrounding histones, overview
Variants: PARP-1 knockout mice are viable, fertile and do not develop early onset tumors, cells isolated from these mice show an increased level of homologous recombination
Subunits: PARP-1 protein has an N-terminal DNA binding domain containing two large zinc fingers that bind to both DNA single-strand breaks and DNA double-strand breaks
Application: pharmacology (the enzyme inhibition is a possible tool in cancer therapy both in prophylactic and therapeutic treatment, e.g. by targeting BRCA2 tumors with PARP inhibitors, overview)
Names used: PARP-1; poly(ADP-ribose) polymerase

Maresso, A.W.; Deng, Q.; Pereckas, M.S.; Wakim, B.T.; Barbieri, J.T. Pseudomonas aeruginosa ExoS ADP-ribosyltransferase inhibits ERM phosphorylation (2007), Cell. Microbiol., 9, 97-105.
Organisms: Pseudomonas aeruginosa
Natural substrates and products: ExoS is a virulence factor of the pathogen; NAD+ + (ADP-D-ribosyl)n-acceptor -> nicotinamide + (ADP-D-ribosyl)n+1-acceptor; NAD+ + moesin -> nicotinamide + (ADP-D-ribosyl)-moesin (ADP-ribosylated-moesin is a poor target for phosphorylation by protein kinase C and Rho kinase, which shows that ADP-ribosylation directly inhibits ERM phosphorylation); NAD+ + Ras GTPase -> nicotinamide + (ADP-D-ribosyl)-Ras GTPase; NAD+ + vimentin -> nicotinamide + (ADP-D-ribosyl)-vimentin
Substrates and products: ExoS is a bifunctional toxin with an N-terminal Rho GTPase activating protein, GAP, domain, and a C-terminal ADP-ribosyltransferase domain which transfers ADP-ribose from NAD onto substrates such as the Ras GTPases and vimentin; NAD+ + moesin -> nicotinamide + (ADP-D-ribosyl)-moesin (modification of Arg553, Arg560 and Arg563, activity with wild-type and mutant moesins, overview)
Activators (+): protein 14-3-3 (dependent on)
Variants: construction of a truncated ExoS mutant DELTA51-72
Subunits: the N-terminus with amino acids 96219 encodes a Rho GTPase activating protein domain, the C-terminus with amino acids 234453 encodes a 14-3-3-dependent ADP-ribosyltransferase domain
pH optimum: 7.6 (assay at)
Cloning: expression of ExoS in HeLa cells leads to a loss of phosphorylation of ERM proteins, overview, expression of wild-type and mutant ExoS in enzyme-deficient strain PA103, co-expression with 14-3-3
Names used: ADP-ribosyltransferase; ExoS

Yasmin, L.; Jansson, A.L.; Panahandeh, T.; Palmer, R.H.; Francis, M.S.; Hallberg, B. Delineation of exoenzyme S residues that mediate the interaction with 14-3-3 and its biological activity (2006), FEBS J., 273, 638-646.
Organisms: Pseudomonas aeruginosa
Protein: gene exoS
Reaction and mechanism: NAD+ + (ADP-D-ribosyl)n-acceptor = nicotinamide + (ADP-D-ribosyl)n+1-acceptor + H+ (L428 is essential for activity)
Natural substrates and products: the bacterial enzyme shows the ability to mediate cell death in the host and is a toxin, residues 426-428 are required for this activity; NAD+ + (ADP-D-ribosyl)n-acceptor -> nicotinamide + (ADP-D-ribosyl)n+1-acceptor; NAD+ + Ras -> nicotinamide + (ADP-D-ribosyl)-Ras (interaction requires residue Leu428)
Activators (+): protein 14-3-3 (required, interaction analysis, interaction equires residues L426, D427, and L428, overview, binding study of mutant enzymes, overview)
Variants: A425K (site-directed mutagenesis, phenotypic analysis); D424A (site-directed mutagenesis, phenotypic analysis); D424A/D427A (site-directed mutagenesis, reduced interaction with 14-3-3, phenotypic analysis); D424A/L426A/D427A/L428A (site-directed mutagenesis, the mutant shows a highly reduced expression level, phenotypic analysis); D427A (site-directed mutagenesis, the mutant shows a reduced expression level, phenotypic analysis); G421A (site-directed mutagenesis, phenotypic analysis); L422A (site-directed mutagenesis, phenotypic analysis); L423A (site-directed mutagenesis, phenotypic analysis); L426A (site-directed mutagenesis, phenotypic analysis); L426A/D427A (site-directed mutagenesis, the mutant shows a highly reduced expression level and slightly reduced cytotoxicity, no interaction with 14-3-3, phenotypic analysis); L426A/D427A/L428A (site-directed mutagenesis, the mutant shows a highly reduced expression level and cytotoxicity, no interaction with 14-3-3, phenotypic analysis); L428A (site-directed mutagenesis, reduced interaction with 14-3-3, the mutant shows highly reduced cytotoxicity, phenotypic analysis); Q420A (site-directed mutagenesis, phenotypic analysis); S419I (site-directed mutagenesis, phenotypic analysis)
Cloning: expression of various GST-fusion protein constructs of ExoS mutants in HeLa cells
Names used: ADP-ribosyltransferase; exoenzyme S; ExoS

Kim, M.Y.; Zhang, T.; Kraus, W.L. Poly(ADP-ribosyl)ation by PARP-1: PAR-laying NAD+ into a nuclear signal (2005), Genes Dev., 19, 1951-1967.
Organisms: Drosophila melanogaster, Mus musculus
Protein: isozymes PARP-1 and PARP-2 [Mus musculus]
Natural substrates and products: transcriptional regulation mechanism, overview [Drosophila melanogaster, Mus musculus]; NAD+ + (ADP-D-ribosyl)n-acceptor -> nicotinamide + (ADP-D-ribosyl)n+1-acceptor (poly(ADP-ribosyl)ation, i.e. PARylation, plays diverse roles in many molecular and cellular processes, including DNA damage detection and repair, chromatin modification, transcription, cell death pathways, insulator function, and mitotic apparatus function, connections between nuclear NAD+ metabolism and nuclear signaling through PARP-1, physiologic functions, detailed overview, synthesis and degradation of PAR on an acceptor protein, pathway overview, the enzyme is involved in regulation of the steady-state levels of PAR) [Drosophila melanogaster, Mus musculus]
Substrates and products: NAD+ + (ADP-D-ribosyl)n-acceptor -> nicotinamide + (ADP-D-ribosyl)n+1-acceptor (linking a long negatively charged polymer to a protein, PARP catalyzes the polymerization of ADP-ribose units from donor NAD+ molecules on target proteins, resulting in the attachment of PAR, each residue in PAR contains an adenine moiety capable of base stacking and hydrogen bonding, as well as two phosphate groups that carry negative charges, substrate structure, overview) [Drosophila melanogaster]; NAD+ + (ADP-D-ribosyl)n-acceptor -> nicotinamide + (ADP-D-ribosyl)n+1-acceptor (linking a long negatively charged polymer to a protein, PARP-1 catalyzes the polymerization of ADP-ribose units from donor NAD+ molecules on target proteins, resulting in the attachment of PAR, each residue in PAR contains an adenine moiety capable of base stacking and hydrogen bonding, as well as two phosphate groups that carry negative charges, substrate structure, overview) [Mus musculus]
Localisation: nucleus [Drosophila melanogaster, Mus musculus]
Variants: phenotypes of isozyme-deficient mutant mice, overview [Drosophila melanogaster, Mus musculus]
Subunits: structural and functional organizations of PARP-1 and PARP-2, overview [Mus musculus]
Cloning: trancriptional regulation, overview [Drosophila melanogaster, Mus musculus]
Names used: PAR polymerase [Drosophila melanogaster, Mus musculus]; PARP [Drosophila melanogaster, Mus musculus]

Carrillo, A.; Monreal, Y.; Ramirez, P.; Suarez, E.; Parrilla, P.; Menissier-de Murcia, J.; de Murcia, G.; Alvarez-Vallina, L.; Yelamos, J. Establishment of an immortalized PARP-1-/- murine endothelial cell line: a new tool to study PARP-1 mediated endothelial cell dysfunction (2005), J. Cell. Biochem., 94, 1163-1174.
Organisms: Mus musculus, Mus musculus 129/Sv x C57BL/6
Protein: female mice [Mus musculus, Mus musculus 129/Sv x C57BL/6]
Natural substrates and products: the enzyme is involved in endothelial cell dysfunction [Mus musculus, Mus musculus 129/Sv x C57BL/6]
Source tissue: endothelial cell (primary) [Mus musculus]
Variants: establishment of an immortalized PARP-1-/- murine endothelial cell line HYKO6 by transfection of primary cells with a plasmid containing the SV40 genome, expression of epitopes for detection by antibodies, phenotype, overview [Mus musculus]
Application: analysis (establishment of an immortalized PARP-1-/- murine endothelial cell line HYKO6 as a tool to study PARP-1-mediated endothelial cell dysfunction) [Mus musculus]; molecular biology (establishment of an immortalized PARP-1-/- murine endothelial cell line HYKO6 as a tool to study PARP-1-mediated endothelial cell dysfunction) [Mus musculus]
Names used: PARP-1 [Mus musculus]; poly(ADP-ribose) polymerase-1 [Mus musculus]

Siles, E.; Martinez-Lara, E.; Nunez, M.I.; Munoz-Gamez, J.A.; Martin-Oliva, D.; Valenzuela, M.T.; Peinado, M.A.; Ruiz de Almodovar, J.M.; Javier Oliver, F. PARP-1-dependent 3-nitrotyrosine protein modification after DNA damage (2005), J. Cell. Biochem., 96, 709-715.
Organisms: Mus musculus
Protein: gene parp-1
Natural substrates and products: PARP-1 is involved in modulation of NO-derived injury and response to genotoxic damage
Source tissue: fibroblast
Variants: PARP-1 knockout mice are much less sensitive to inflammatory stress as a result of a diminished release of pro-inflammatory mediators, including nitric oxide, parp-1 knockout mice show reduced NO-induced oxidative injury and response to genotoxic damage during carcinogenesis and inflammation
pH optimum: 7.5 (assay at)
Names used: PARP-1

Infante, J.; Sanchez-Juan, P.; Mateo, I.; Rodriguez-Rodriguez, E.; Sanchez-Quintana, C.; Llorca, J.; Fontalba, A.; Terrazas, J.; Oterino, A.; Berciano, J.; Combarros, O. Poly (ADP-ribose) polymerase-1 (PARP-1) genetic variants are protective against Parkinsons disease (2007), J. Neurol. Sci., 256, 68-70.
Organisms: Homo sapiens
Protein: healthy people and Parkinson patients
Natural substrates and products: the enzyme is involved in pathogenesis of Parkinson's disease, analysis of polymorphisms, overview
Variants: analysis of polymorphisms of PARP-1 promoter sequence in Parkinson patients, variations in the regulatory region are probably involved in increased risk for the disease, overview
Cloning: PARP-1, DNA and amino acid sequence determination and analysis of wild-type and mutant genes
Names used: PARP-1; poly (ADP-ribose) polymerase-1

Banasik, M.; Stedeford, T.; Strosznajder, R.P.; Hsu, C.H.; Tanaka, S.; Ueda, K. Differential effects of heterocyclic amines on poly(ADP-ribose) polymerase-1 and mono-ADP-ribosyltransferase A (2006), J. Physiol. Pharmacol., 57 Suppl 4, 15-22.
Organisms: Bos taurus
Natural substrates and products: NAD+ + (ADP-D-ribosyl)n-acceptor -> nicotinamide + (ADP-D-ribosyl)n+1-acceptor (the enzyme is a DNA repair enzyme)
Substrates and products: NAD+ + histone H2B -> nicotinamide + (ADP-D-ribosyl)-histone H2B
Metals and ions: Mg2+
Activators (+): 3-amino-1-methyl-5H-pyrido[4,3-b]indole (i.e. Trp-P-2, 34% activation at 1 mM, 7% inhibition at 5 mM, IC50: 2.2 mM)
Inhibitors (-): 3-amino-1,4-dimethyl-5H-pyrido[4,3-b]indole (i.e. Trp-P-1, 94% inhibition at 5 mM, IC50: 0.22 mM); 3-amino-1-methyl-5H-pyrido[4,3-b]indole (i.e. Trp-P-2, 34% activation at 1 mM, 7% inhibition at 5 mM, IC50: 2.2 mM); comparison of the effects of heterocyclic amines acting as potent carcinogens on PARP-1 and the arginine-specific mono-ADP-ribosyltransferase A, MART-A, EC 2.4.2.31, overview
IC50: 0.22 mM for 3-amino-1,4-dimethyl-5H-pyrido[4,3-b]indole (i.e. Trp-P-1, 94% inhibition at 5 mM, IC50: 0.22 mM); 2.2 mM for 3-amino-1-methyl-5H-pyrido[4,3-b]indole (i.e. Trp-P-2, 34% activation at 1 mM, 7% inhibition at 5 mM, IC50: 2.2 mM)
Source tissue: thymus
pH optimum: 8 (assay at)
Temperature optimum: 37 °C (assay at)
Names used: PARP-1; poly(ADP-ribose) polymerase-1

Baumann, C.; Boehden, G.S.; Buerkle, A.; Wiesmueller, L. Poly(ADP-RIBOSE) polymerase-1 (Parp-1) antagonizes topoisomerase I-dependent recombination stimulation by P53 (2006), Nucleic Acids Res., 34, 1036-1049.
Organisms: Mus musculus
Natural substrates and products: PARP-1 plays fundamental roles in the recruitment and modulation of enzymatic and regulatory factors involved in transcription, DNA replication, repair and recombination, the enzyme antagonizes topoisomerase I-dependent recombination stimulation by P53; NAD+ + (ADP-D-ribosyl)n-acceptor -> nicotinamide + (ADP-D-ribosyl)n+1-acceptor; NAD+ + p53 -> nicotinamide + (ADP-D-ribosyl)-p53; NAD+ + topoisomerase I -> nicotinamide + (ADP-D-ribosyl)-topoisomerase I
Substrates and products: NAD+ + p53 -> nicotinamide + (ADP-D-ribosyl)-p53 (PARP-1 interacts with and poly(ADP-ribosyl)ates p53, which participates in DNA recombination); NAD+ + topoisomerase I -> nicotinamide + (ADP-D-ribosyl)-topoisomerase I (PARP-1 interacts with and poly(ADP-ribosyl)ates topoisomerase I, which participates in DNA recombination, I-SceI-meganuclease-mediated cleavage terminates the interaction, overview)
Variants: downregulatory effect of PARP-1 on the p53-dependent regulation of recombination between SV40 minichromosomes in primate cell lines conditionally expressing exogenous PARP-1 in a wild-type p53-positive or -negative background, respectively, overview
Cloning: gene parp-1, expression in LMV cells and subclones, derived from the parental line LLC-MK2 from rhesus monkey Macaca mulatta kidney, stably expressing the estradiol-inducible transcriptional transactivation factor Gal4ERVP
Names used: PARP-1; poly(ADP-ribose) polymerase-1

Shafikhani, S.H.; Engel, J. Pseudomonas aeruginosa type III-secreted toxin ExoT inhibits host-cell division by targeting cytokinesis at multiple steps (2006), Proc. Natl. Acad. Sci. USA, 103, 15605-15610.
Organisms: Pseudomonas aeruginosa
Natural substrates and products: Pseudomonas aeruginosa inhibits mammalian cytokinesis in a type III secretion system and exotoxin T-dependent manner, the ADP-ribosyl transferase domain inhibits late steps of cytokinesis by blocking syntaxin-2 localization to the midbody, an event essential for completion of cytokinesis, e.g. in Madin-Darby canine kidney cells, mechanism, overview; NAD+ + (ADP-D-ribosyl)n-acceptor -> nicotinamide + (ADP-D-ribosyl)n+1-acceptor
Substrates and products: ExoT is a bifunctional type III secretion system effector protein that contains an N-terminal GTPase-activating protein domain and a C-terminal ADP-ribosyl transferase domain
Subunits: the bifunctional ExoT contains an N-terminal GTPase-activating protein domain, GAP domain, and a C-terminal ADP-ribosyl transferase domain, ADPRT domain
Cloning: expression of ExoT and the isolated GAP and ADPRT enzyme domains, respectively, in A-549 cells
Names used: ExoT; type III-secreted toxin

Faraone-Mennella, M.R.; Gambacorta, A.; Nicolaus, B.; Farina, B. Purification and biochemical characterization of a poly(ADP-ribose) polymerase-like enzyme from the thermophilic archaeon Sulfolobus solfataricus. (1998), Biochem. J., 335, 441-447.
Organisms: Saccharolobus solfataricus
Substrates and products: NAD+ + (ADP-D-ribosyl)n-acceptor -> nicotinamide + (ADP-D-ribosyl)n+1-acceptor
KM: 0.154 mM for NAD+
kcat: 0.04 s-1 for NAD+
Specific activity: 83 µmol/min/mg
Subunits: x * 54000-55000, SDS-PAGE
pH optimum: 8
pH range: 7-9.5 (pH 7.0: about 75% of maximal activity, pH 9.5: about 70% of maximal activity)
Temperature optimum: 80 °C
Thermal stability: 80 °C (half-life: 204 min)
Names used: PARPss; poly(ADP-ribose) polymerase-like enzyme

Arnoldo, A.; Curak, J.; Kittanakom, S.; Chevelev, I.; Lee, V.T.; Sahebol-Amri, M.; Koscik, B.; Ljuma, L.; Roy, P.J.; Bedalov, A.; Giaever, G.; Nislow, C.; Merrill, R.A.; Lory, S.; Stagljar, I. Identification of small molecule inhibitors of Pseudomonas aeruginosa exoenzyme S using a yeast phenotypic screen (2008), PLoS Genet., 4, e1000005.
Organisms: Pseudomonas aeruginosa
Protein: strains PAK and PA14
Natural substrates and products: ExoS is a toxin playing a pivotal role during Pseudomonas aeruginosa infections, it is a virulence factor causing growth inhibition in Saccharomyces cerevisiae. Exoenzyme S ADP-ribosylates identical targets in both human and yeast; NAD+ + (ADP-D-ribosyl)n-acceptor -> nicotinamide + (ADP-D-ribosyl)n+1-acceptor + H+
Substrates and products: NAD+ + Ras2p -> nicotinamide + (ADP-D-ribosyl)-Ras2p + H+ (Ras2p is a yeast protein, activity absolutely requires the yeast protein Bmh1p)
Cofactors: Bmh1p, a yeast homologue of the human FAS, acts as an ExoS cofactor, overview; NAD+
Metals and ions: Mg2+
Activators (+): Bmh1p (a yeast homologue of the human FAS, acts as an activating ExoS cofactor, overview)
Inhibitors (-): 0469-0796 (restores yeast growth after treatment with ExoS); 4296-1011 (restores yeast growth after treatment with ExoS); diosmin (restores yeast growth after treatment with ExoS); E216-5303 (restores yeast growth after treatment with ExoS); everninic acid (restores yeast growth after treatment with ExoS); exosin (a small molecule inhibitor, that modulates ExoS ADP-ribosyltransferase activity in vitro, suggesting the inhibition is direct. Exosin and two of its analogues display a significant protective effect against Pseudomonas infection in vivo, competitive against NAD+); flavokawain B (restores yeast growth after treatment with ExoS); identification of small molecule inhibitors of Pseudomonas aeruginosa exoenzyme S using a yeast phenotypic screening, overview
Ki: 0.033 mM for exosin (pH 6.0, 30°C)
IC50: 0.003 mM for diosmin (pH 6.0, 30°C); 0.006 mM for 4296-1011 (pH 6.0, 30°C); 0.021 mM for everninic acid (pH 6.0, 30°C); 0.023 mM for E216-5303 (pH 6.0, 30°C)
KM: 0.009 mM for NAD+ (pH 6.0, 30°C, in absence of exosin); 0.03 mM for NAD+ (pH 6.0, 30°C, in presence of exosin)
pH optimum: 6 (assay at)
Temperature optimum: 30 °C (assay at)
Application: drug development (the enzyme can be a target for anti-bacterial treatment)
Names used: ADP-ribosyltransferase; ADPRT; exoenzyme S; ExoS

Deng, Q.; Barbieri, J.T. Modulation of host cell endocytosis by the type III cytotoxin, Pseudomonas ExoS (2008), Traffic, 9, 1948-1957.
Organisms: Pseudomonas aeruginosa, Pseudomonas aeruginosa PA103
Natural substrates and products: ExoS is a type III cytotoxin, that ADP-ribosylates Rab GTPases to inhibit host cell vesicle trafficking pathways by modulating HeLa host cell endocytosis, wild-type ExoS uncouples Rab5-early endosome antigen 1 interaction and inhibits fluid phase uptake, as well as Pseudomonas aeruginosa internalization, RhoGAP, but not ADPr, the ADPr domain is dispensable for anti-internalization function, but is required for inhibition of EGF-activated EGFR degradation in HeLa cells, mechanism, overview [Pseudomonas aeruginosa, Pseudomonas aeruginosa PA103]; NAD+ + (ADP-D-ribosyl)n-acceptor -> nicotinamide + (ADP-D-ribosyl)n+1-acceptor + H+ [Pseudomonas aeruginosa, Pseudomonas aeruginosa PA103]; NAD+ + Rab5 protein -> nicotinamide + (ADP-D-ribosyl)-Rab5 protein + H+ (Rab5 mediates entry of the EGFR into early endosomes) [Pseudomonas aeruginosa, Pseudomonas aeruginosa PA103]; NAD+ + Rab9 protein -> nicotinamide + (ADP-D-ribosyl)-Rab9 protein + H+ [Pseudomonas aeruginosa, Pseudomonas aeruginosa PA103]
Substrates and products: ExoS is a bi-functional type III cytotoxin that possesses Rho GTPase activating protein and ADP-ribosyltransferase activities, no activity with Rab4 protein, overview [Pseudomonas aeruginosa, Pseudomonas aeruginosa PA103]
Cofactors: NAD+ [Pseudomonas aeruginosa]
Metals and ions: Mg2+ [Pseudomonas aeruginosa]
Variants: E381D (site-directed mutagenesis, the mutation within the active site for the ADPr domain) [Pseudomonas aeruginosa]; R146K (site-directed mutagenesis, the mutation within the active site for the RhoGAP domain) [Pseudomonas aeruginosa]; R146K/E379/381D (inactive mutant, does not inhibit Pseudomonas aeruginosa internalization into ExoS-transfected HeLa cells in contrast to the wild-type enzyme) [Pseudomonas aeruginosa]
Names used: ADP-ribosyltransferase [Pseudomonas aeruginosa]; ADPr [Pseudomonas aeruginosa]; exoenzyme S [Pseudomonas aeruginosa]; ExoS [Pseudomonas aeruginosa]